Regulon: ArgR regulon
Organism: Actinosynnema mirum DSM 43827
Source: RegPrecise 3
Regulator type: Transcription factor
Size: 7 genes in 2 operons
Method: comparative genomics reconstruction; positions are relative to the first gene's start codon
Biological process: Arginine biosynthesis
Effector: Arginine
Regulator family: ArgR
Regulator locus tag: Amir_5451
Regulog: ArgR - Frankineae/Propionibacterineae/Pseudonocardiaceae

Regulated operons:
- argC-argJ-argB-argD-argF-argR. Site: GTGCATACTTATCCGC at -16 (score 4.8). Genes: argC (Amir_5456): N-acetyl-gamma-glutamyl-phosphate reductase (EC 1.2.1.38); argJ (Amir_5455): Glutamate N-acetyltransferase (EC 2.3.1.35) / N-acetylglutamate synthase (EC 2.3.1.1); argB (Amir_5454): Acetylglutamate kinase (EC 2.7.2.8); argD (Amir_5453): Acetylornithine aminotransferase (EC 2.6.1.11); argF (Amir_5452): Ornithine carbamoyltransferase (EC 2.1.3.3); argR (Amir_5451): Arginine metabolism transcriptional regulator ArgR, ArgR family.
- argG. Sites: GTGAATGATCATGCAT at -36 (score 5.1); GTGCATAATTGTCGAC at -16 (score 4.4). Genes: argG (Amir_2046): Argininosuccinate synthase (EC 6.3.4.5).
